(10Z,13Z,16Z,19Z,22Z,25Z)-octacosahexaenoyl-CoA (cpd40429) in ModelSEED biochemistry

formula C49H74N7O17P3S, charge -4; SMILES CC/C=C\C/C=C\C/C=C\C/C=C\C/C=C\C/C=C\CCCCCCCCC(=O)SCCNC(=O)CCNC(=O)[C@H](O)C(C)(C)COP(=O)([O-])OP(=O)([O-])OC[C@H]1O[C@@H](n2cnc3c(N)ncnc32)[C@H](O)[C@@H]1OP(=O)([O-])[O-]; InChIKey VBQUMILRYSEOOQ-WWHNOTAJSA-J

Synonyms: (10Z,13Z,16Z,19Z,22Z,25Z)-octacosahexaenoyl-coenzyme A(4-); 3'-phosphonatoadenosine 5'-{3-[(3R)-3-hydroxy-2,2-dimethyl-4-({3-[(2-{[(10Z,13Z,16Z,19Z,22Z,25Z)-3-octacosa-10,13,16,19,22,25-hexaenoyl]sulfanyl}ethyl)amino]-3-oxopropyl}amino)-4-oxobutyl] diphosphate}; C28:6(omega-3)-CoA(4-); all-cis-(omega-3)-octacosahexaenoyl-CoA(4-)

ChEBI 74312

Formed in:
- NADPH + H+ + (2E,10Z,13Z,16Z,19Z,22Z,25Z)-octacosaheptaenoyl-CoA => NADP + (10Z,13Z,16Z,19Z,22Z,25Z)-octacosahexaenoyl-CoA (rxn51019)
Consumed in:
- H+ + Malonyl-CoA + (10Z,13Z,16Z,19Z,22Z,25Z)-octacosahexaenoyl-CoA <=> CoA + CO2 + 3-oxo-(12Z,15Z,18Z,21Z,24Z,27Z)-triacontahexaenoyl-CoA (rxn50583)